ppfia3 (ZFIN:ZDB-GENE-100311-3)
GO-CAM causal activity model. Organism: Danio rerio.

Annotated activities:
- ppfia3 acts causally upstream of or within vasculature development [PMID 27876801]